capsanthin and capsorubin biosynthesis (MetaCyc pathway; reactions matched in BKMS-react)

- capsanthin/capsorubin synthase (EC 5.3.99.8): antheraxanthin = capsanthin
   note: natural substrates
   ids: KEGG R07321; MetaCyc RXN-7947; BRENDA BR48548
- no enzyme assigned; zeaxanthin epoxidase (EC 1.14.15.21) [Arabidopsis thaliana ZEP]: antheraxanthin + 2 reduced ferredoxin [iron-sulfur] cluster + 2 H+ + O2 = violaxanthin + 2 oxidized ferredoxin [iron-sulfur] cluster + H2O
   note: zeaxanthin epoxidase   second step of two-step reaction (see R10070, R06946+R06947); A flavoprotein (FAD) that is active under conditions of low light. Along with |FRAME: RXN-13185 "EC 1.10.99.3, violaxanthin de-epoxidase"|, this enzyme forms part of the |FRAME: PWY-5945 "xanthophyll (or violaxanthin) cycle"|, which is involved in protecting the plant against damage by excess light. It will also epoxidize lutein in some higher-plant species.; natural substrates, generic, protein
   ids: KEGG R06947; MetaCyc RXN-7979; BRENDA BR48605
- capsanthin/capsorubin synthase (EC 5.3.99.8): violaxanthin = capsorubin
   note: natural substrates
   ids: KEGG R07320; MetaCyc RXN-7946; BRENDA BR48547
Gene names in square brackets are Swiss-Prot proteins with that EC number.